# rRNA small subunit pseudouridine methyltransferase Nep1
KEGG ortholog K14568
Symbol: EMG1, NEP1
EC: 2.1.1.260

Pathways
* Ribosome biogenesis in eukaryotes (map03008)

Diseases
* Bowen-Conradi syndrome (H00616)

Functional classification
* KEGG Orthology (KO) > Brite Hierarchies > Protein families: genetic information processing > Ribosome biogenesis
* Enzymes > 2. Transferases > 2.1  Transferring one-carbon groups > 2.1.1  Methyltransferases > 2.1.1.260  rRNA small subunit pseudouridine methyltransferase Nep1
* Ribosome biogenesis > Eukaryotic type > 90S particles > Other 90S particles

Genes in model organisms
* Homo sapiens (human): EMG1
* Mus musculus (house mouse): Emg1
* Drosophila melanogaster (fruit fly): CG3527
* Caenorhabditis elegans (nematode): emg-1
* Saccharomyces cerevisiae (budding yeast): EMG1
* Arabidopsis thaliana (thale cress): AT3G57000
* Rattus norvegicus (rat): Emg1
* Danio rerio (zebrafish): emg1
* Schizosaccharomyces pombe (fission yeast): mra1
* Oryza sativa japonica (Japanese rice): 4329057

Cross-references
* COG: COG1756

References
* Leulliot N et al. The yeast ribosome synthesis factor Emg1 is a novel member of the superfamily of alpha/beta knot fold methyltransferases. Nucleic Acids Res 36:629-39 (2008) doi:10.1093/nar/gkm1074
* Thomas SR et al. Structural insight into the functional mechanism of Nep1/Emg1 N1-specific pseudouridine methyltransferase in ribosome biogenesis. Nucleic Acids Res 39:2445-57 (2011) doi:10.1093/nar/gkq1131
